riboflavin to FAD (SEED subsystem)

Functional roles, each with the reactions it catalyses.

Riboflavin synthase archaeal (EC 2.5.1.9)
  rxn00048: 2 6-7-Dimethyl-8--1-D-ribityllumazine => Riboflavin + 4--1-D-Ribitylamino-5-aminouracil
Riboflavin synthase eubacterial/eukaryotic (EC 2.5.1.9)
  rxn00048: 2 6-7-Dimethyl-8--1-D-ribityllumazine => Riboflavin + 4--1-D-Ribitylamino-5-aminouracil
FMN adenylyltransferase (EC 2.7.7.2)
  rxn00122: ATP + FMN + H+ <=> PPi + FAD
  rxn00392: ATP + Riboflavin <=> ADP + FMN + H+
Riboflavin kinase (EC 2.7.1.26)
  rxn00122: ATP + FMN + H+ <=> PPi + FAD
  rxn00392: ATP + Riboflavin <=> ADP + FMN + H+
3,4-dihydroxy-2-butanone 4-phosphate synthase (EC 4.1.99.12)
  rxn05040: D-Ribulose5-phosphate => Formate + H+ + 3-4-dihydroxy-2-butanone4-phosphate

Class: Cofactors, Vitamins, Prosthetic Groups, Pigments > Riboflavin, FMN, FAD